MNXR190348: Production of Dodecanoylcarnitine

Reaction: dodecanoyl-CoA + (R)-carnitine = CoA + O-dodecanoyl-R-carnitine
Mass and charge balanced.
Compounds:
- dodecanoyl-CoA (MNXM1092909; chebi:57375), C33H54N7O17P3S, charge -4, SMILES CCCCCCCCCCCC(=O)SCCNC(=O)CCNC(=O)[C@H](O)C(C)(C)COP(=O)([O-])OP(=O)([O-])OC[C@H]1O[C@@H](N2C=NC3=C2N=CN=C3N)[C@H](O)[C@@H]1OP(=O)([O-])[O-]
- (R)-carnitine (MNXM1105737; chebi:16347), C7H15NO3, charge 0, SMILES C[N+](C)(C)C[C@H](O)CC(=O)[O-]
- CoA (MNXM727276; chebi:57287), C21H32N7O16P3S, charge -4, SMILES CC(C)(COP(=O)([O-])OP(=O)([O-])OC[C@H]1O[C@@H](N2C=NC3=C2N=CN=C3N)[C@H](O)[C@@H]1OP(=O)([O-])[O-])[C@@H](O)C(=O)NCCC(=O)NCCS
- O-dodecanoyl-R-carnitine (MNXM731397; chebi:77086), C19H37NO4, charge 0, SMILES CCCCCCCCCCCC(=O)O[C@H](CC(=O)[O-])C[N+](C)(C)C
EC numbers: 2.3.1.21 (carnitine O-palmitoyltransferase)

The same reaction in each source database:
- BiGG C120CPT1 (Production of Dodecanoylcarnitine): Coenzyme A + Lauroyl Carnitine = L-Carnitine + Dodecanoyl-CoA (n-C12:0CoA)
- BiGG HMR_2602 (Carnitine O-Palmitoyltransferase): L-Carnitine + Dodecanoyl-CoA (n-C12:0CoA) = Coenzyme A + Dodecanoylcarnitine
- BiGG HMR_2604 (Carnitine O-Acetyltransferase): L-Carnitine + Dodecanoyl-CoA (n-C12:0CoA) = Coenzyme A + Dodecanoylcarnitine
- MetaCyc RXN-18373: lauroyl-CoA + L-carnitine <=> O-lauroyl-L-carnitine + coenzyme A
- Rhea 40279: dodecanoyl-CoA + (R)-carnitine = O-dodecanoyl-R-carnitine + CoA
- ModelSEED rxn40543: Carnitine + Lauroyl-CoA = CoA + O-dodecanoyl-L-carnitine
